Text mining of the figure suggests these Homo sapiens genes: LHB, CGB3, CFP, CCL27, XK, NLRP1, AMELX

Caption: (A) Network modulation onto VTA DA neurons in response to nicotine. The IL-BNST-VTA circuit (green) increases the spontaneous VTA DA activities following voluntary nicotine consumption. mHb-IPn circuit decreases the reinforcing properties of high concentration of nicotine by encoding aversive signal. The precise modulation of this pathway onto VTA DA neurons remains poorly understood. LHb-RMTg-VTA circuit requires further investigation to fully characterize its function in nicotine reinforcement. While LHb-RMTg activation inhibits VTA DA neurons, nicotine activation of RMTg neurons does not affect VTA DA neural response to nicotine. (B) Network modulation onto VTA DA neurons in response to alcohol. Activation of DA receptors in the NAcsh, VP, and PFC are involved in mediating the reinforcing effects of ethanol and inhibitory projections from the VP to the VTA may control alcohol seeking and reinstatement. The LHb-RMTg-VTA circuit has been hypothesized to contribute to aversive conditioning of ethanol response and may account for individual differences in drinking behaviors. Stress and withdrawal affects of chronic alcohol exposure are highly controlled by the connections between VTA and AMG.Abbreviations: AMG, Amygdala; BNST, bed nucleus of the stria terminalis; CPu, caudate putamen; IL, infralimbic cortex; IPn, interpeduncular nucleus; LHb, lateral habenula; mHb, medial habenula; mPFC, medial prefrontal cortex; NAcc, nucleus accumbens core; NAcsh, nucleus accumbens shell.
Paper: Nicotine and alcohol: the role of midbrain dopaminergic neurons in drug reinforcement. Carole Morel, et al. Eur J Neurosci. ;50(3):2180-2200. PMC6431587, F3
Pathway figure: Nicotine and alcohol: the role of midbrain dopaminergic neurons in drug reinforcement
